ZBED5 (zinc finger, BED-type containing 5)
Signalling relations curated in SPIKE. Organism: Homo sapiens.

Interacts with: SMAD4 (Y2H) [PMID 15231748]